IDH3B (Homo sapiens): relations recorded in PathBank
Pathway Commons derived these pairs by rule from the database's reactions. Any PMIDs belong to those reactions, and may not test the pair.

IDH3B catalyses a step that precedes the step catalysed by ABAT [PMID 4336621, 7721088, 7851425, 10407778, 10601238, 14555658 and 6 more]; GPT; GPT2 [PMID 4336621, 11863375, 14555658, 16737955, 17432878, 18806796 and 3 more]; OAT [PMID 9514741, 10601238, 14555658].